SBML model, repository egonw/daniela: WP5368

Publication: PMID 28588698, PMID 23476785

The intratumoral production of estradiol-17beta (E2) from circulating steroid hormone precursors plays an essential role in estrogen-related breast and epithelial ovarian cancer (EOC). There are two possible pathways producing E2, one being the sulfatase pathway starting from estrone sulfate, and one being the aromatase pathway which starts with DHEA-S. Both routes rely on two crucial enzymes: STS for estrogen activation and SULT1E1 for inactivation. Research indicates that an increased STS expression and E2 production is associated with cancer progression. However, sulfonation of E2 via SULT1E1 not only reduces proliferative effects of estrogens on hormone-sensitive tumor cells, but also generates water-soluble estrogen sulfates consequently leading to an increased excretion of sulfonated E2. This helps preventing a metabolic activation of the hormone into potentially mutagenic catechol metabolites. Thus, targeting estrogen-modifying enzymes is a potential endocrine therapy strategy for patients with estrogen-sensitive EOC.
This pathway is based on Figure 1 from: Mungenast, F., Aust, S., Vergote, I., Vanderstichele, A., Sehouli, J., Braicu, E., Mahner, S., Castillo‑Tong, D. C., Zeillinger, R., Thalhammer, T."Clinical significance of the estrogen-modifying enzymes steroid sulfatase and estrogen sulfotransferase in epithelial ovarian cancer". Oncology Letters 13, no. 6 (2017): 4047-4054. https://doi.org/10.3892/ol.2017.5969
[CONVERSION:id3c28bb06] Interaction is not connected [CATALYSIS:id94a3115b] Interaction is not connected [HeterodimerAssociationReaction:id367d3891] Reaction should contain at least 2 reactants. GraphId: id367d3891

Compartments: Aromatase pathway (size 1); comp_1 (size 1); default (size 1)

Species
- testosterone [Aromatase pathway]: symbol species_0; initial 0; CHEBI:17347
- PAP [Aromatase pathway]: symbol species_1; initial 0; CHEBI:58343. Adenosine 3',5'-bismonophosphate
- SULT1E1 [Aromatase pathway]: symbol species_2; initial 0; UniProt P49888 SULT1E1
- NADH dianion [Aromatase pathway]: symbol species_3; initial 0; CHEBI:57945
- d9b2f [Aromatase pathway]: symbol species_4; initial 0
- PAPS(4-) [Aromatase pathway]: symbol species_5; initial 0; CHEBI:58339
- STS [Aromatase pathway]: symbol species_6; initial 0; Ensembl ENSG00000101846
- SLCO1A2 [default]: symbol species_7; initial 0; UniProt P46721 SLCO1A2
- ESR2 [default]: symbol species_8; initial 0; UniProt Q92731 ESR2
- SLCO1B1 [default]: symbol species_9; initial 0; UniProt Q9Y6L6 SLCO1B1
- estradiol 3-sulphate [Aromatase pathway]: symbol species_10; initial 0; CHEBI:4866
- NADPH tetraanion [Aromatase pathway]: symbol species_11; initial 0; CHEBI:57783
- SLCO2B1 [default]: symbol species_12; initial 0; UniProt O94956 SLCO2B1
- HSD17B2 [Aromatase pathway]: symbol species_13; initial 0; UniProt P37059 HSD17B2
- DHEA-S [Aromatase pathway]: symbol species_14; initial 0; CHEBI:16814
- a2c1c [Aromatase pathway]: symbol species_15; initial 0
- SLCO1B1 [default]: symbol species_16; initial 0; UniProt Q9Y6L6 SLCO1B1
- SLCO1B3 [default]: symbol species_17; initial 0; UniProt Q9NPD5 SLCO1B3
- NADP trianion [Aromatase pathway]: symbol species_18; initial 0; CHEBI:58349
- SLCO1A2 [default]: symbol species_19; initial 0; UniProt P46721 SLCO1A2
- fb8d4 [comp_1]: symbol species_20; initial 0
- SLCO4C1 [default]: symbol species_21; initial 0; UniProt Q6ZQN7 SLCO4C1
- Estradiol-17beta [Aromatase pathway]: symbol species_22; initial 0; CHEBI:16469
- estrone sulphate [Aromatase pathway]: symbol species_23; initial 0; CHEBI:17474
- estrone [Aromatase pathway]: symbol species_24; initial 0; CHEBI:17263
- DHEA [Aromatase pathway]: symbol species_25; initial 0; CHEBI:28689
- DHEA-S [default]: symbol species_26; initial 0; CHEBI:16814
- SLCO2B1 [default]: symbol species_27; initial 0; UniProt O94956 SLCO2B1
- SLCO1B3 [default]: symbol species_28; initial 0; UniProt Q9NPD5 SLCO1B3
- HSD17B1 [Aromatase pathway]: symbol species_29; initial 0; UniProt P14061 HSD17B1
- HSD3B1 [Aromatase pathway]: symbol species_30; initial 0; UniProt P14060 HSD3B1
- SLCO4A1 [default]: symbol species_31; initial 0; UniProt Q96BD0 SLCO4A1
- NAD anion [Aromatase pathway]: symbol species_32; initial 0; CHEBI:57540
- Estradiol-17beta [comp_1]: symbol species_33; initial 0; CHEBI:16469
- Androstenedione [Aromatase pathway]: symbol species_34; initial 0; CHEBI:16422
- estrone sulphate [default]: symbol species_35; initial 0; CHEBI:17474
- ESR1 [default]: symbol species_36; initial 0; UniProt P03372 ESR1
- CYP19A1 [Aromatase pathway]: symbol species_37; initial 0; UniProt P11511 CYP19A1
- HSD17B3 [Aromatase pathway]: symbol species_38; initial 0; UniProt P37058 HSD17B3

Reactions
1. id90673804 (biochemical reaction): testosterone [Aromatase pathway] => Estradiol-17beta [Aromatase pathway]
   catalyst: CYP19A1 [Aromatase pathway]
2. d391d (biochemical reaction): DHEA [Aromatase pathway] => Androstenedione [Aromatase pathway]
   catalyst: HSD3B1 [Aromatase pathway]
3. idd57dc9ff (biochemical reaction): DHEA [Aromatase pathway] + PAPS(4-) [Aromatase pathway] => DHEA-S [Aromatase pathway] + PAP [Aromatase pathway]
   rhea RHEA:51216
4. idf0535e6c (biochemical reaction): estradiol 3-sulphate [Aromatase pathway] => Estradiol-17beta [Aromatase pathway]
   catalyst: STS [Aromatase pathway]
5. id725a25d7 (biochemical reaction): Estradiol-17beta [Aromatase pathway] => Estradiol-17beta [comp_1]
6. id7e4f4e24 (biochemical reaction): Estradiol-17beta [Aromatase pathway] + PAPS(4-) [Aromatase pathway] => estradiol 3-sulphate [Aromatase pathway]
   catalyst: SULT1E1 [Aromatase pathway]
   rhea RHEA:51076
7. idf3869959 (biochemical reaction): Androstenedione [Aromatase pathway] + NADPH tetraanion [Aromatase pathway] => testosterone [Aromatase pathway] + NADP trianion [Aromatase pathway]
   catalyst: HSD17B3 [Aromatase pathway]
8. idd8141160 (biochemical reaction): Estradiol-17beta [Aromatase pathway] + NAD anion [Aromatase pathway] => estrone [Aromatase pathway] + NADH dianion [Aromatase pathway]
   catalyst: HSD17B2 [Aromatase pathway]
9. ide6322db8 (biochemical reaction): DHEA-S [default] => DHEA-S [Aromatase pathway]
   catalyst: d9b2f [Aromatase pathway]
10. id367d3891: Estradiol-17beta [comp_1] => fb8d4 [comp_1]
11. id777f3bad (biochemical reaction): estrone sulphate [default] => estrone sulphate [Aromatase pathway]
   catalyst: a2c1c [Aromatase pathway]
12. id7688567b (biochemical reaction): estrone sulphate [Aromatase pathway] => estrone [Aromatase pathway]
   catalyst: STS [Aromatase pathway]
13. idf88bcdf0 (biochemical reaction): estrone [Aromatase pathway] + NADH dianion [Aromatase pathway] => Estradiol-17beta [Aromatase pathway] + NAD anion [Aromatase pathway]
   catalyst: HSD17B1 [Aromatase pathway]
14. idd54253f5 (biochemical reaction): estrone [Aromatase pathway] + PAPS(4-) [Aromatase pathway] => estrone sulphate [Aromatase pathway] + PAP [Aromatase pathway]
   catalyst: SULT1E1 [Aromatase pathway]
   rhea RHEA:15973
15. idfefe8251 (biochemical reaction): DHEA-S [Aromatase pathway] => DHEA [Aromatase pathway]
   catalyst: STS [Aromatase pathway]